Pathway: biotin biosynthesis
Organism: Mycobacterium leprae (strain Br4923)

Class: Cofactor biosynthesis

Member: 8-amino-7-oxononanoate synthase, gene MLBr01217, UniProt B8ZR84, EC 2.3.1.47
  6-carboxyhexanoyl-[ACP] + L-alanine + H(+) = (8S)-8-amino-7-oxononanoate + holo-[ACP] + CO2 [RHEA:42288]
  Cofactors: pyridoxal 5'-phosphate
  Function: Catalyzes the decarboxylative condensation of pimeloyl-[acyl-carrier protein] and L-alanine to produce 8-amino-7-oxononanoate (AON), [acyl-carrier protein], and carbon dioxide.

Sub-pathway: biotin from 7,8-diaminononanoate
Step 1 of 2: ATP-dependent dethiobiotin synthetase BioD, gene bioD (MLBr01218), UniProt B8ZR85, EC 6.3.3.3
  (7R,8S)-7,8-diammoniononanoate + CO2 + ATP = (4R,5S)-dethiobiotin + ADP + phosphate + 3 H(+) [RHEA:15805]
  Cofactors: Mg(2+)
  Location: Cytoplasm
  Evidence for the pathway: by sequence model
Step 2 of 2: Biotin synthase, gene bioB (MLBr01220), UniProt B8ZR86, EC 2.8.1.6
  (4R,5S)-dethiobiotin + (sulfur carrier)-SH + 2 reduced [2Fe-2S]-[ferredoxin] + 2 S-adenosyl-L-methionine = (sulfur carrier)-H + biotin + 2 5'-deoxyadenosine + 2 L-methionine + 2 oxidized [2Fe-2S]-[ferredoxin] [RHEA:22060]
  Cofactors: [4Fe-4S] cluster, [2Fe-2S] cluster
  Function: Catalyzes the conversion of dethiobiotin (DTB) to biotin by the insertion of a sulfur atom into dethiobiotin via a radical-based mechanism.
  Evidence for the pathway: by sequence model
